sodium arsenite (part 38 of 66)
Homo sapiens, Comparative Toxicogenomics Database, MeSH C017947

- [sodium arsenite results in increased abundance of Arsenic] which results in increased expression of PSMB1 mRNA (PMID 39836092)
- [[sodium arsenite results in increased abundance of Arsenic] co-treated with [manganese chloride results in increased abundance of Manganese]] results in increased expression of PSMB2 mRNA (PMID 39836092)
- [sodium arsenite results in increased abundance of Arsenic] which results in increased expression of PSMB2 mRNA (PMID 39836092)
- [sodium arsenite co-treated with Tretinoin] results in increased expression of PSMB3 protein (PMID 39571964)
- [sodium arsenite results in increased abundance of Arsenic] which results in increased expression of PSMB3 mRNA (PMID 39836092)
- [[sodium arsenite results in increased abundance of Arsenic] co-treated with [manganese chloride results in increased abundance of Manganese]] results in increased expression of PSMB4 mRNA (PMID 39836092)
- [sodium arsenite results in increased abundance of Arsenic] which results in increased expression of PSMB4 mRNA (PMID 39836092)
- benzyloxycarbonylleucyl-leucyl-leucine aldehyde inhibits the reaction [sodium arsenite results in increased expression of PSMB5 mRNA] (PMID 32301004)
- benzyloxycarbonylleucyl-leucyl-leucine aldehyde promotes the reaction [sodium arsenite results in decreased expression of PSMB5 protein] (PMID 32301004)
- PSMB5 protein affects the susceptibility to sodium arsenite (PMID 32301004)
- [PSMB5 protein affects the susceptibility to sodium arsenite] which results in decreased expression of SOD1 mRNA (PMID 32301004)
- [PSMB5 protein affects the susceptibility to sodium arsenite] which results in decreased expression of SOD1 protein (PMID 32301004)
- PSMB5 protein inhibits the reaction [sodium arsenite results in increased expression of SOD1 mRNA] (PMID 32301004)
- PSMB5 protein promotes the reaction [sodium arsenite results in decreased expression of SOD1 protein] (PMID 32301004)
- [sodium arsenite co-treated with benzyloxycarbonylleucyl-leucyl-leucine aldehyde] results in decreased expression of PSMB5 mRNA (PMID 32301004)
- sodium arsenite promotes the reaction [benzyloxycarbonylleucyl-leucyl-leucine aldehyde results in decreased expression of PSMB5 mRNA] (PMID 32301004)
- [[sodium arsenite results in increased abundance of Arsenic] co-treated with [manganese chloride results in increased abundance of Manganese]] results in increased expression of PSMB5 mRNA (PMID 39836092)
- [sodium arsenite results in increased abundance of Arsenic] which results in increased expression of PSMB5 mRNA (PMID 39836092)
- [sodium arsenite results in increased abundance of Arsenic] which results in increased expression of PSMB6 mRNA (PMID 39836092)
- [[sodium arsenite results in increased abundance of Arsenic] co-treated with [manganese chloride results in increased abundance of Manganese]] results in increased expression of PSMC1 mRNA (PMID 39836092)
- [sodium arsenite results in increased abundance of Arsenic] which results in increased expression of PSMC1 mRNA (PMID 39836092)
- [[sodium arsenite results in increased abundance of Arsenic] co-treated with [manganese chloride results in increased abundance of Manganese]] results in increased expression of PSMC4 mRNA (PMID 39836092)
- [sodium arsenite results in increased abundance of Arsenic] which results in increased expression of PSMC4 mRNA (PMID 39836092)
- [[sodium arsenite results in increased abundance of Arsenic] co-treated with [manganese chloride results in increased abundance of Manganese]] results in increased expression of PSMC6 mRNA (PMID 39836092)
- [sodium arsenite results in increased abundance of Arsenic] which results in increased expression of PSMC6 mRNA (PMID 39836092)
- [[sodium arsenite results in increased abundance of Arsenic] co-treated with [manganese chloride results in increased abundance of Manganese]] results in increased expression of PSMD11 mRNA (PMID 39836092)
- [sodium arsenite results in increased abundance of Arsenic] which results in increased expression of PSMD11 mRNA (PMID 39836092)
- [[sodium arsenite results in increased abundance of Arsenic] co-treated with [manganese chloride results in increased abundance of Manganese]] results in increased expression of PSMD12 mRNA (PMID 39836092)
- [sodium arsenite results in increased abundance of Arsenic] which results in increased expression of PSMD12 mRNA (PMID 39836092)
- [[sodium arsenite results in increased abundance of Arsenic] co-treated with [manganese chloride results in increased abundance of Manganese]] results in increased expression of PSMD14 mRNA (PMID 39836092)
- [sodium arsenite results in increased abundance of Arsenic] which results in increased expression of PSMD14 mRNA (PMID 39836092)
- [sodium arsenite results in increased abundance of Arsenic] which results in increased expression of PSMD6 mRNA (PMID 39836092)
- [sodium arsenite results in increased abundance of Arsenic] which results in increased expression of PSMD7 mRNA (PMID 39836092)
- [sodium arsenite results in increased abundance of Arsenic] which results in decreased expression of PSME4 mRNA (PMID 39836092)
- [[sodium arsenite results in increased abundance of Arsenic] co-treated with [manganese chloride results in increased abundance of Manganese]] results in increased expression of PSMF1 mRNA (PMID 39836092)
- [sodium arsenite results in increased abundance of Arsenic] which results in increased expression of PSMF1 mRNA (PMID 39836092)
- sodium arsenite promotes the reaction [PSPC1 protein binds to Ribonucleotides] (PMID 30528433)
- [[sodium arsenite results in increased abundance of Arsenic] co-treated with [manganese chloride results in increased abundance of Manganese]] results in increased expression of PSTPIP2 mRNA (PMID 39836092)
- [[sodium arsenite results in increased abundance of Arsenic] co-treated with [manganese chloride results in increased abundance of Manganese]] results in increased expression of PTAR1 mRNA (PMID 39836092)
- [sodium arsenite results in increased abundance of Arsenic] which results in increased expression of PTAR1 mRNA (PMID 39836092)
- [sodium arsenite co-treated with Tretinoin] results in increased expression of PTBP1 protein (PMID 39571964)
- [sodium arsenite results in increased abundance of Arsenic] which results in decreased expression of PTBP2 mRNA (PMID 39836092)
- [[sodium arsenite results in increased abundance of Arsenic] co-treated with [manganese chloride results in increased abundance of Manganese]] results in increased expression of PTCD2 mRNA (PMID 39836092)
- [sodium arsenite results in increased abundance of Arsenic] which results in decreased expression of PTCD2 mRNA (PMID 39836092)
- [sodium arsenite results in increased abundance of Arsenic] which results in increased expression of PTDSS1 mRNA (PMID 39836092)
- Acetylcysteine inhibits the reaction [sodium arsenite promotes the reaction [YTHDF2 protein binds to PTEN mRNA]] (PMID 39490166)
- Acetylcysteine inhibits the reaction [sodium arsenite results in decreased expression of and results in decreased activity of PTEN protein] (PMID 39490166)
- Acetylcysteine inhibits the reaction [sodium arsenite results in decreased expression of PTEN mRNA] (PMID 39490166)
- Acetylcysteine inhibits the reaction [sodium arsenite results in increased methylation of PTEN mRNA] (PMID 39490166)
- Cycloheximide affects the reaction [sodium arsenite affects the expression of PTEN protein] (PMID 33256086)
- Decitabine inhibits the reaction [sodium arsenite results in decreased expression of PTEN protein] (PMID 26432159)
- PTEN protein affects the reaction [sodium arsenite results in increased expression of TP53 protein] (PMID 33256086)
- PTEN protein affects the susceptibility to sodium arsenite (PMID 33256086)
- sodium arsenite promotes the reaction [YTHDF2 protein binds to PTEN mRNA] (PMID 39490166)
- sodium arsenite results in decreased expression of and results in decreased activity of PTEN protein (PMID 39490166)
- sodium arsenite results in decreased expression of and results in increased methylation of PTEN mRNA (PMID 39490166)
- U 0126 inhibits the reaction [sodium arsenite results in decreased expression of PTEN protein] (PMID 26432159)
- [[sodium arsenite results in increased abundance of Arsenic] co-treated with [manganese chloride results in increased abundance of Manganese]] results in increased expression of PTGER1 mRNA (PMID 39836092)
- [[sodium arsenite results in increased abundance of Arsenic] co-treated with [manganese chloride results in increased abundance of Manganese]] results in decreased expression of PTGER4 mRNA (PMID 39836092)
- [sodium arsenite results in increased abundance of Arsenic] which results in decreased expression of PTGER4 mRNA (PMID 39836092)
- [[sodium arsenite results in increased abundance of Arsenic] co-treated with [manganese chloride results in increased abundance of Manganese]] results in increased expression of PTGES3 mRNA (PMID 39836092)
- [sodium arsenite results in increased abundance of Arsenic] which results in increased expression of PTGES3 mRNA (PMID 39836092)
- [[sodium arsenite results in increased abundance of Arsenic] co-treated with [manganese chloride results in increased abundance of Manganese]] results in decreased expression of PTGFR mRNA (PMID 39836092)
- [sodium arsenite results in increased abundance of Arsenic] which results in decreased expression of PTGFR mRNA (PMID 39836092)
- [[sodium arsenite results in increased abundance of Arsenic] co-treated with [manganese chloride results in increased abundance of Manganese]] results in decreased expression of PTGIS mRNA (PMID 39836092)
- [sodium arsenite results in increased abundance of Arsenic] which results in decreased expression of PTGIS mRNA (PMID 39836092)
- [[sodium arsenite results in increased abundance of Arsenic] co-treated with [manganese chloride results in increased abundance of Manganese]] results in decreased expression of PTGR1 mRNA (PMID 39836092)
- [[sodium arsenite results in increased abundance of Arsenic] co-treated with [manganese chloride results in increased abundance of Manganese]] results in increased expression of PTGR2 mRNA (PMID 39836092)
- 2-(2-amino-3-methoxyphenyl)-4H-1-benzopyran-4-one inhibits the reaction [sodium arsenite results in increased expression of PTGS2 mRNA] (PMID 23376440)
- 2-(2-amino-3-methoxyphenyl)-4H-1-benzopyran-4-one inhibits the reaction [sodium arsenite results in increased expression of PTGS2 protein] (PMID 15056798)
- 2-(4-morpholinyl)-8-phenyl-4H-1-benzopyran-4-one inhibits the reaction [sodium arsenite results in increased expression of PTGS2 protein] (PMID 23968725)
- 3-(4-methylphenylsulfonyl)-2-propenenitrile inhibits the reaction [sodium arsenite results in increased expression of PTGS2 mRNA] (PMID 24570342)
- 3-(4-methylphenylsulfonyl)-2-propenenitrile inhibits the reaction [sodium arsenite results in increased expression of PTGS2 protein] (PMID 24961358)
- 4-(4-fluorophenyl)-2-(4-hydroxyphenyl)-5-(4-pyridyl)imidazole inhibits the reaction [sodium arsenite results in increased expression of PTGS2 protein] (PMID 15056798)
- Acetylcysteine inhibits the reaction [sodium arsenite results in increased expression of PTGS2 protein] (PMID 24961358)
- AKT activator SC79 inhibits the reaction [Lapatinib inhibits the reaction [sodium arsenite results in increased expression of PTGS2 protein]] (PMID 32890875)
- Buthionine Sulfoximine promotes the reaction [sodium arsenite results in increased expression of PTGS2 mRNA] (PMID 23376440)
- Cyclosporine inhibits the reaction [sodium arsenite promotes the reaction [Ethanol results in increased expression of PTGS2 protein]] (PMID 26220687)
- Ethanol promotes the reaction [sodium arsenite results in increased expression of PTGS2 mRNA] (PMID 26220687)
- Ethanol promotes the reaction [sodium arsenite results in increased expression of PTGS2 protein] (PMID 26220687)
- ferrostatin-1 inhibits the reaction [sodium arsenite results in increased expression of PTGS2 protein] (PMID 32593899)
- Lapatinib inhibits the reaction [sodium arsenite results in increased expression of PTGS2 protein] (PMID 32890875)
- Melatonin inhibits the reaction [sodium arsenite results in increased expression of PTGS2 mRNA] (PMID 23376440)
- PTGS2 protein affects the susceptibility to sodium arsenite (PMID 16809336)
- pyrazolanthrone inhibits the reaction [sodium arsenite results in increased expression of PTGS2 mRNA] (PMID 23376440)
- pyrrolidine dithiocarbamic acid inhibits the reaction [sodium arsenite results in increased expression of PTGS2 mRNA] (PMID 11835400)
- Rosiglitazone inhibits the reaction [sodium arsenite results in increased expression of PTGS2 protein] (PMID 32593899)
- SB 203580 inhibits the reaction [Lapatinib inhibits the reaction [sodium arsenite results in increased expression of PTGS2 protein]] (PMID 32890875)
- SB 203580 inhibits the reaction [sodium arsenite results in increased expression of PTGS2 mRNA] (PMID 23376440)
- SB 203580 inhibits the reaction [sodium arsenite results in increased expression of PTGS2 protein] (PMID 23968725, 24961358)
- sodium arsenite promotes the reaction [Ethanol results in increased expression of PTGS2 mRNA] (PMID 26220687)
- sodium arsenite promotes the reaction [Ethanol results in increased expression of PTGS2 protein] (PMID 26220687)
- STAT3 protein promotes the reaction [sodium arsenite results in increased expression of PTGS2 mRNA] (PMID 28444938)
- STAT3 protein promotes the reaction [sodium arsenite results in increased expression of PTGS2 protein] (PMID 28444938)
- tetramethylpyrazine inhibits the reaction [sodium arsenite results in increased expression of PTGS2 protein] (PMID 24961358)
- U 0126 inhibits the reaction [sodium arsenite results in increased expression of PTGS2 mRNA] (PMID 23376440)
- U 0126 inhibits the reaction [sodium arsenite results in increased expression of PTGS2 protein] (PMID 23968725)
- Wortmannin inhibits the reaction [sodium arsenite results in increased expression of PTGS2 protein] (PMID 23968725)
- sodium arsenite results in decreased expression of and affects the splicing of PTH1R mRNA (PMID 25879800)
- sodium arsenite promotes the reaction [Ethanol results in increased phosphorylation of PTK2B protein] (PMID 18182400)
- sodium arsenite results in decreased expression of and affects the splicing of PTK6 mRNA (PMID 25879800)
- [sodium arsenite co-treated with Cadmium Chloride co-treated with chromic oxide co-treated with chromous chloride co-treated with lead acetate] results in decreased expression of PTP4A1 mRNA (PMID 12634122)
- [[sodium arsenite results in increased abundance of Arsenic] co-treated with [manganese chloride results in increased abundance of Manganese]] results in decreased expression of PTPDC1 mRNA (PMID 39836092)
- [sodium arsenite co-treated with Tretinoin] results in decreased expression of PTPN11 protein (PMID 39571964)
- [[sodium arsenite results in increased abundance of Arsenic] co-treated with [manganese chloride results in increased abundance of Manganese]] results in decreased expression of PTPN13 mRNA (PMID 39836092)
- [sodium arsenite results in increased abundance of Arsenic] which results in decreased expression of PTPN13 mRNA (PMID 39836092)
- [sodium arsenite results in increased abundance of Arsenic] which results in decreased expression of PTPN14 mRNA (PMID 39836092)
- [[sodium arsenite results in increased abundance of Arsenic] co-treated with [manganese chloride results in increased abundance of Manganese]] results in decreased expression of PTPRF mRNA (PMID 39836092)
- [sodium arsenite results in increased abundance of Arsenic] which results in decreased expression of PTPRF mRNA (PMID 39836092)
- [[sodium arsenite results in increased abundance of Arsenic] co-treated with [manganese chloride results in increased abundance of Manganese]] results in decreased expression of PTPRK mRNA (PMID 39836092)
- [sodium arsenite results in increased abundance of Arsenic] which results in decreased expression of PTPRK mRNA (PMID 39836092)
- [[sodium arsenite results in increased abundance of Arsenic] co-treated with [manganese chloride results in increased abundance of Manganese]] results in increased expression of PTPRN mRNA (PMID 39836092)
- [[sodium arsenite results in increased abundance of Arsenic] co-treated with [manganese chloride results in increased abundance of Manganese]] results in decreased expression of PTPRS mRNA (PMID 39836092)
- [sodium arsenite results in increased abundance of Arsenic] which results in decreased expression of PTPRS mRNA (PMID 39836092)
- [sodium arsenite results in increased abundance of Arsenic] which results in increased expression of PTRHD1 mRNA (PMID 39836092)
- PTTG1 protein results in decreased susceptibility to sodium arsenite (PMID 16338954)
- [sodium arsenite results in increased abundance of Arsenic] which results in increased expression of PTTG1 protein (PMID 36162444)
- [Zinc Acetate results in increased abundance of Zinc] inhibits the reaction [[sodium arsenite results in increased abundance of Arsenic] which results in increased expression of PTTG1 protein] (PMID 36162444)
- [[sodium arsenite results in increased abundance of Arsenic] co-treated with [manganese chloride results in increased abundance of Manganese]] results in increased expression of PTX3 mRNA (PMID 39836092)
- [sodium arsenite results in increased abundance of Arsenic] which results in increased expression of PTX3 mRNA (PMID 39836092)
- [[sodium arsenite results in increased abundance of Arsenic] co-treated with [manganese chloride results in increased abundance of Manganese]] results in increased expression of PUS1 mRNA (PMID 39836092)
- [sodium arsenite results in increased abundance of Arsenic] which results in increased expression of PUS1 mRNA (PMID 39836092)
- [[sodium arsenite results in increased abundance of Arsenic] co-treated with [manganese chloride results in increased abundance of Manganese]] results in increased expression of PUS3 mRNA (PMID 39836092)
- [sodium arsenite results in increased abundance of Arsenic] which results in increased expression of PUS3 mRNA (PMID 39836092)
- [[sodium arsenite results in increased abundance of Arsenic] co-treated with [manganese chloride results in increased abundance of Manganese]] results in increased expression of PWP2 mRNA (PMID 39836092)
- [sodium arsenite results in increased abundance of Arsenic] which results in increased expression of PWP2 mRNA (PMID 39836092)
- [[sodium arsenite results in increased abundance of Arsenic] co-treated with [manganese chloride results in increased abundance of Manganese]] results in increased expression of PXK mRNA (PMID 39836092)
- [sodium arsenite results in increased abundance of Arsenic] which results in increased expression of PXK mRNA (PMID 39836092)
- [[sodium arsenite results in increased abundance of Arsenic] co-treated with [manganese chloride results in increased abundance of Manganese]] results in decreased expression of PXMP2 mRNA (PMID 39836092)
- [sodium arsenite results in increased abundance of Arsenic] which results in decreased expression of PXMP2 mRNA (PMID 39836092)
- [sodium arsenite results in increased abundance of Arsenic] which results in decreased expression of PXMP4 mRNA (PMID 39836092)
- [sodium arsenite results in increased abundance of Arsenic] which results in decreased expression of PXYLP1 mRNA (PMID 39836092)
- sodium arsenite results in increased expression of and affects the splicing of PYCARD mRNA (PMID 25879800)
- [[sodium arsenite results in increased abundance of Arsenic] co-treated with [manganese chloride results in increased abundance of Manganese]] results in decreased expression of PYCR3 mRNA (PMID 39836092)
- [sodium arsenite results in increased abundance of Arsenic] which results in decreased expression of PYCR3 mRNA (PMID 39836092)
- [[sodium arsenite results in increased abundance of Arsenic] co-treated with [manganese chloride results in increased abundance of Manganese]] results in decreased expression of PYGB mRNA (PMID 39836092)
- [sodium arsenite results in increased abundance of Arsenic] which results in decreased expression of PYGB mRNA (PMID 39836092)
- [sodium arsenite results in increased abundance of Arsenic] which results in increased expression of PYGO1 mRNA (PMID 39836092)
- [sodium arsenite results in increased abundance of Arsenic] which results in decreased expression of PYGO2 mRNA (PMID 39836092)
- [[sodium arsenite results in increased abundance of Arsenic] co-treated with [manganese chloride results in increased abundance of Manganese]] results in increased expression of PYROXD1 mRNA (PMID 39836092)
- QKI protein inhibits the reaction [sodium arsenite results in increased expression of SOX2 protein] (PMID 29240254)
- QKI protein inhibits the reaction [sodium arsenite results in increased expression of THY1 mRNA] (PMID 29240254)
- [sodium arsenite results in increased abundance of Arsenic] which results in decreased expression of QKI mRNA (PMID 39836092)
- [sodium arsenite results in increased abundance of Arsenic] which results in increased expression of QRFP mRNA (PMID 39836092)
- [[sodium arsenite results in increased abundance of Arsenic] co-treated with [manganese chloride results in increased abundance of Manganese]] results in increased expression of QSOX1 mRNA (PMID 39836092)
- [[sodium arsenite results in increased abundance of Arsenic] co-treated with [manganese chloride results in increased abundance of Manganese]] results in increased expression of QSOX2 mRNA (PMID 39836092)
- [sodium arsenite results in increased abundance of Arsenic] which results in increased expression of QSOX2 mRNA (PMID 39836092)
- [[sodium arsenite results in increased abundance of Arsenic] co-treated with [manganese chloride results in increased abundance of Manganese]] results in decreased expression of QTMAN mRNA (PMID 39836092)
- [sodium arsenite results in increased abundance of Arsenic] which results in decreased expression of QTMAN mRNA (PMID 39836092)
- [sodium arsenite results in increased abundance of Arsenic] which results in increased expression of R3HDM1 mRNA (PMID 39836092)
- [sodium arsenite results in increased abundance of Arsenic] which results in decreased expression of RAB11A mRNA (PMID 39836092)
- [sodium arsenite results in increased abundance of Arsenic] which results in decreased expression of RAB11FIP1 mRNA (PMID 39836092)
- [sodium arsenite results in increased abundance of Arsenic] which results in decreased expression of RAB15 mRNA (PMID 39836092)
- [sodium arsenite results in increased abundance of arsenite] which results in increased expression of RAB1B mRNA (PMID 23487506)
- [[sodium arsenite results in increased abundance of Arsenic] co-treated with [manganese chloride results in increased abundance of Manganese]] results in increased expression of RAB21 mRNA (PMID 39836092)
- [sodium arsenite results in increased abundance of Arsenic] which results in increased expression of RAB21 mRNA (PMID 39836092)
- [[sodium arsenite results in increased abundance of Arsenic] co-treated with [manganese chloride results in increased abundance of Manganese]] results in decreased expression of RAB23 mRNA (PMID 39836092)
- [sodium arsenite results in increased abundance of Arsenic] which results in decreased expression of RAB23 mRNA (PMID 39836092)
- [sodium arsenite results in increased abundance of Arsenic] which results in decreased expression of RAB27B mRNA (PMID 39836092)
- [sodium arsenite results in increased abundance of Arsenic] which results in increased expression of RAB2A mRNA (PMID 39836092)
- [[sodium arsenite results in increased abundance of Arsenic] co-treated with [manganese chloride results in increased abundance of Manganese]] results in decreased expression of RAB30 mRNA (PMID 39836092)
- [sodium arsenite results in increased abundance of Arsenic] which results in decreased expression of RAB30 mRNA (PMID 39836092)
- [[sodium arsenite results in increased abundance of Arsenic] co-treated with [manganese chloride results in increased abundance of Manganese]] results in decreased expression of RAB31 mRNA (PMID 39836092)
- [sodium arsenite results in increased abundance of Arsenic] which results in decreased expression of RAB31 mRNA (PMID 39836092)
- [sodium arsenite results in increased abundance of Arsenic] which results in decreased expression of RAB33B mRNA (PMID 39836092)
- [sodium arsenite results in increased abundance of Arsenic] which results in increased expression of RAB36 mRNA (PMID 39836092)
- [[sodium arsenite results in increased abundance of Arsenic] co-treated with [manganese chloride results in increased abundance of Manganese]] results in increased expression of RAB39A mRNA (PMID 39836092)
- [sodium arsenite results in increased abundance of Arsenic] which results in increased expression of RAB39A mRNA (PMID 39836092)
- [sodium arsenite co-treated with Tretinoin] results in decreased expression of RAB3A protein (PMID 39571964)
- [[sodium arsenite results in increased abundance of Arsenic] co-treated with [manganese chloride results in increased abundance of Manganese]] results in increased expression of RAB3IL1 mRNA (PMID 39836092)
- [sodium arsenite results in increased abundance of Arsenic] which results in increased expression of RAB3IL1 mRNA (PMID 39836092)
- [[sodium arsenite results in increased abundance of Arsenic] co-treated with [manganese chloride results in increased abundance of Manganese]] results in decreased expression of RAB3IP mRNA (PMID 39836092)
- [sodium arsenite results in increased abundance of Arsenic] which results in decreased expression of RAB3IP mRNA (PMID 39836092)
- [[sodium arsenite results in increased abundance of Arsenic] co-treated with [manganese chloride results in increased abundance of Manganese]] results in increased expression of RAB43 mRNA (PMID 39836092)
- [sodium arsenite results in increased abundance of Arsenic] which results in increased expression of RAB43 mRNA (PMID 39836092)
- [sodium arsenite co-treated with Tretinoin] results in increased expression of RAB4A protein (PMID 39571964)
- [sodium arsenite results in increased abundance of Arsenic] which results in increased expression of RAB6A mRNA (PMID 39836092)
- [[sodium arsenite results in increased abundance of Arsenic] co-treated with [manganese chloride results in increased abundance of Manganese]] results in decreased expression of RAB6B mRNA (PMID 39836092)
- [sodium arsenite results in increased abundance of Arsenic] which results in increased expression of RAB6C mRNA (PMID 39836092)
- [sodium arsenite co-treated with Tretinoin] results in increased expression of RAB6D protein (PMID 39571964)
- [sodium arsenite results in increased abundance of Arsenic] which results in increased expression of RAB7A mRNA (PMID 39836092)
- [sodium arsenite results in increased abundance of Arsenic] which results in increased expression of RABAC1 mRNA (PMID 39836092)
- [[sodium arsenite results in increased abundance of Arsenic] co-treated with [manganese chloride results in increased abundance of Manganese]] results in increased expression of RABGEF1 mRNA (PMID 39836092)
- [[sodium arsenite results in increased abundance of Arsenic] co-treated with [manganese chloride results in increased abundance of Manganese]] results in decreased expression of RABL2A mRNA (PMID 39836092)
- [sodium arsenite results in increased abundance of Arsenic] which results in decreased expression of RABL2A mRNA (PMID 39836092)
- [[sodium arsenite results in increased abundance of Arsenic] co-treated with [manganese chloride results in increased abundance of Manganese]] results in decreased expression of RABL2B mRNA (PMID 39836092)
- [sodium arsenite results in increased abundance of Arsenic] which results in decreased expression of RABL2B mRNA (PMID 39836092)
- [sodium arsenite co-treated with Tretinoin] results in decreased expression of RABL6 protein (PMID 39571964)
- [Ethanol co-treated with sodium arsenite] results in increased localization of RAC1 protein (PMID 18182400)
- NSC 23766 inhibits the reaction [sodium arsenite results in increased activity of RAC1 protein] (PMID 19349368)
- Pertussis Toxin inhibits the reaction [sodium arsenite results in increased activity of RAC1 protein] (PMID 19349368)
- S1PR1 protein affects the reaction [sodium arsenite results in increased activity of RAC1 protein] (PMID 19349368)
- sodium arsenite results in increased localization of and results in increased activity of RAC1 protein (PMID 18182400)
- [[sodium arsenite results in increased abundance of Arsenic] co-treated with [manganese chloride results in increased abundance of Manganese]] results in increased expression of RAC3 mRNA (PMID 39836092)
- [[sodium arsenite results in increased abundance of Arsenic] co-treated with [manganese chloride results in increased abundance of Manganese]] results in decreased expression of RACGAP1 mRNA (PMID 39836092)
- [sodium arsenite results in increased abundance of Arsenic] which results in decreased expression of RACGAP1 mRNA (PMID 39836092)
- sodium arsenite results in decreased expression of and results in increased activity of RACK1 protein (PMID 30528433)
- [sodium arsenite co-treated with lead acetate] results in decreased expression of RAD17 protein (PMID 38072110)
- [[sodium arsenite results in increased abundance of Arsenic] co-treated with [manganese chloride results in increased abundance of Manganese]] results in decreased expression of RAD17 mRNA (PMID 39836092)
- sodium arsenite inhibits the reaction [Zinc binds to RAD18 protein] (PMID 36087615)
- sodium arsenite results in decreased ubiquitination of and affects the localization of RAD18 protein (PMID 36087615)
- [sodium arsenite results in increased abundance of Arsenic] which results in decreased expression of RAD50 protein (PMID 35513056)
